Data on one enzyme class from the literature (BRENDA)
Reaction: ATP + Guanidinoacetate = ADP + phosphoguanidinoacetate

Natural substrates and products:
- ATP + guanidinoacetate -> ADP + phosphoguanidinoacetate; Perinereis sp. [Shirokane 1991]
- ATP + guanidinoacetate <=> ADP + phosphoguanidinoacetate; Namalycastis sp. [Mizuta 2005]

Substrates and products:
- ADP + phosphocreatine -> ATP + ? (poor substrate); Nephtys caeca [Pradel 1964]
- ADP + phosphoguanidinoacetate -> ATP + guanidinoacetate; Nephtys caeca [Pradel 1964]
- ATP + creatine <=> ADP + phosphocreatine (0.5% of the activity with glycocyamine); Namalycastis sp. [Mizuta 2005]
- ATP + glycocyamine <=> ADP + phosphoglycocyamine; Namalycastis sp. [Mizuta 2005]
- ATP + guanidine -> ADP + phosphoguanidine; Polycelis cornuta, Myxicola infundibulum [Virden 1964]
- ATP + guanidine <=> ADP + phosphoguanidine; Hediste diversicolor [Suzuki 1999]
- ATP + guanidinoacetate -> ADP + phosphoguanidinoacetate; Nephtys caeca, Polycelis cornuta, Myxicola infundibulum [Pradel 1968, Virden 1964]
- ATP + guanidinoacetate -> ADP + phosphoguanidinoacetate (specific for guanidinoacetate, ITP 2%, GTP 0.5% of ATP activity); Perinereis sp. [Shirokane 1991]
- ATP + guanidinoacetate <=> ADP + phosphoguanidinoacetate (not: arginine, creatine, lombricine); Nephtys caeca [Pradel 1964]

Metals and ions:
- Ca2+ (29% of Mg2+-activation); Perinereis sp. [Shirokane 1991]
- Ca2+ (slightly); Nephtys caeca [Pradel 1964]
- Mg2+; Nephtys caeca [Pradel 1964]
- Mg2+ (5 mM, activation); Perinereis sp. [Shirokane 1991]
- Mg2+ (essential for activation); Namalycastis sp. [Mizuta 2005]
- Mn2+; Nephtys caeca [Pradel 1964]
- Mn2+ (5 mM, activation); Perinereis sp. [Shirokane 1991]

Inhibitors (-):
- 3-guanidinopropionate (slight); Perinereis sp. [Shirokane 1991]
- 4-Guanidinobutyrate (slight); Perinereis sp. [Shirokane 1991]
- 5,5'-dithiobis(2-nitrobenzoate); Perinereis sp. [Shirokane 1991]
- agmatine; Perinereis sp. [Shirokane 1991]
- AMP; Perinereis sp. [Shirokane 1991]
- Ca2+; Perinereis sp. [Shirokane 1991]
- Chloroacetophenone; Nephtys caeca [Pradel 1964]
- Creatine (slight); Perinereis sp. [Shirokane 1991]
- guanidine (slight); Perinereis sp. [Shirokane 1991]
- Hg2+; Perinereis sp. [Shirokane 1991]
- iodoacetamide; Perinereis sp. [Shirokane 1991]
- iodoacetic acid; Nephtys caeca [Pradel 1964]
- L-arginine (slight); Perinereis sp. [Shirokane 1991]
- methylguanidine (slight); Perinereis sp. [Shirokane 1991]
- N-bromosuccinimide; Perinereis sp. [Shirokane 1991]
- N-ethylmaleimide; Nephtys caeca [Pradel 1964]
- NH2OH; Nephtys caeca [Pradel 1964]
- p-chloromercuribenzoate; Perinereis sp., Nephtys caeca [Shirokane 1991, Pradel 1964]
- phenylhydrazine (inhibits phosphorylation of ADP); Nephtys caeca [Pradel 1964]
- Taurocyamine (slight); Perinereis sp. [Shirokane 1991]

KM:
- 0.33 mM for Guanidinoacetate; Nephtys caeca [Pradel 1964]
- 0.8 mM for ATP (pH 8.1, 25°C); Perinereis sp. [Shirokane 1991]
- 0.89 mM for ATP (native GK); Namalycastis sp. [Mizuta 2005]
- 1.02 mM for ATP (recombinant GK beta); Namalycastis sp. [Mizuta 2005]
- 10 mM for ADP; Nephtys caeca [Pradel 1964]
- 3.3 mM for ATP; Nephtys caeca [Pradel 1964]
- 3.38 mM for glycocyamine (recombinant GK beta); Namalycastis sp. [Mizuta 2005]
- 4.1 mM for Guanidinoacetate (pH 8.1, 25°C); Perinereis sp. [Shirokane 1991]
- 4.7 mM for glycocyamine (native GK); Namalycastis sp. [Mizuta 2005]
- 6.8 mM for phosphoguanidinoacetate; Nephtys caeca [Pradel 1964]

kcat:
- 24 s-1 for glycocyamine (recombinant GK beta); Namalycastis sp. [Mizuta 2005]
- 25.3 s-1 for glycocyamine (native GK); Namalycastis sp. [Mizuta 2005]

Specific activity:
- 45.3 µmol/min/mg (pH 8.1, 25°C); Perinereis sp. [Shirokane 1991]
- 65 µmol/min/mg; Nephtys caeca [Pradel 1968]

Localisation:
- cytoplasm; Namalycastis sp. [Mizuta 2005]

Source tissue:
- body wall muscle; Namalycastis sp. [Mizuta 2005]
- muscle; Nephtys caeca, Polycelis cornuta, Myxicola infundibulum [Pradel 1968, Pradel 1964, Virden 1964]

Subunits:
- dimer (1 * 42200 + 1 * 43800, SDS-PAGE); Hediste diversicolor [Suzuki 1999]
- dimer (1 * 47000 + 1 * 45000, SDS-PAGE); Perinereis sp. [Shirokane 1991]
- dimer (alphabeta, 2 * ca. 40000, SDS-PAGE); Namalycastis sp. [Mizuta 2005]
- heterodimer (heterodimer with two homologous polypeptide chains, alpha and beta, derived from a common pre mRNA by mutually exclusive N-terminal alternative exons); Namalycastis sp. [Lim 2010]

Molecular weight:
- 40000 Da (SDS-PAGE); Namalycastis sp. [Mizuta 2005]
- 42200 Da (1 * 42200 + 1 * 43800, SDS-PAGE); Hediste diversicolor [Suzuki 1999]
- 43800 Da (1 * 42200 + 1 * 43800, SDS-PAGE); Hediste diversicolor [Suzuki 1999]
- 45000 Da (1 * 47000 + 1 * 45000, SDS-PAGE); Perinereis sp. [Shirokane 1991]
- 47000 Da (1 * 47000 + 1 * 45000, SDS-PAGE); Perinereis sp. [Shirokane 1991]
- 79000 Da (sucrose density gradient centrifugation); Nephtys caeca [Pradel 1968]
- 80000 Da (gel filtration); Hediste diversicolor [Suzuki 1999]
- 82000 Da (gel filtration); Nephtys caeca [Pradel 1968]
- 87500 Da (amino acid composition); Nephtys caeca [Pradel 1968]
- 89150 Da (equilibrium sedimentation centrifugation); Nephtys caeca [Pradel 1968]
- 90000 Da (gel filtration); Perinereis sp. [Shirokane 1991]

pH optimum:
- 6.8 (phosphorylation of ADP); Nephtys caeca [Pradel 1964]
- 8.1 (phosphorylation of guanidinoacetate); Perinereis sp. [Shirokane 1991]
- 8.9 (phosphorylation of guanidinoacetate); Nephtys caeca [Pradel 1964]

pH range:
- 6.5-9 (less than 50% of maximal activity above and below); Perinereis sp. [Shirokane 1991]

Temperature optimum:
- 22 °C (phosphorylation of guanidinoacetate); Nephtys caeca [Pradel 1964]
- 35 °C (phosphorylation of guanidinoacetate); Perinereis sp. [Shirokane 1991]
- 40 °C (optimum above, phosphorylation of ADP); Nephtys caeca [Pradel 1964]

Temperature range:
- 16-32 °C (less than 50% of maximal activity above and below, phosphorylation of guanidinoacetate); Nephtys caeca [Pradel 1964]

pH stability:
- 5.5-9.5; Perinereis sp. [Shirokane 1991]

Thermal stability:
- 35 °C (stable up to); Perinereis sp. [Shirokane 1991]
- 40 °C (20 min, 4% loss of activity); Perinereis sp. [Shirokane 1991]
- 45 °C (20 min, 28% loss of activity); Perinereis sp. [Shirokane 1991]
- 50 °C (inactivation); Perinereis sp. [Shirokane 1991]

Stability:
- the recombinant GK alpha enzyme is quite unstable, storage on ice for 4 h caused 10% loss of activity, in contrast GK beta enzyme is stable, the instability of GK alpha is most likely due to its expression as a maltose-binding protein fusion protein; Namalycastis sp. [Mizuta 2005]

Storage:
- -20°C, 20 mM Tris-acetate buffer, pH 8.0, 1 mM dithiothreitol, 5% glycerol, several months; Perinereis sp. [Shirokane 1991]
- 4°C, ammonium sulfate precipitate; Nephtys caeca [Pradel 1968]

Crystal structure:
- the crystal structures of recombinant glycocyamine kinase alphabeta and glycocyamine kinase betabeta from Namalycastis sp. are determined at 2.6 A and 2.4 A resolution, respectively. In addition, the structure of the glycocyamine kinase betabeta is determined at 2.3 A resolution in complex with a transition state analog, Mg2+ ADP-NO3- glycocyamine. In both heterodimeric and homodimeric glycocyamine kinase forms, the conformations of the two N-termini are asymmetric and the asymmetry is different than that reported previously for the homodimeric creatinine kinases from several organisms; Namalycastis sp. [Lim 2010]

Cloning:
- expressed in Escherichia coli as a His-tagged fusion protein; Namalycastis sp. [Lim 2010]
- expression in Escherichia coli as maltose-binding protein fusion proteins; Namalycastis sp. [Mizuta 2005]

Purification:
- ammonium sulfate fractionation, gel filtration on Sephacryl S-200n, and DEAE-5PW ion exchange chromatography; Namalycastis sp. [Mizuta 2005]
- using Ni-NTA chromatography; Namalycastis sp. [Lim 2010]

Organism:
- Perinereis brevicirris [Furukohri 1987]
- three isoforms [Furukohri 1987]

Enzyme: EC 2.7.3.1: guanidinoacetate kinase.
Class: Transferases > Transferring phosphorus-containing groups > Phosphotransferases with a nitrogenous group as acceptor
Synonyms: GK, glycocyamine kinase, kinase, guanidinoacetate (phosphorylating)
KEGG pathways: Arginine and proline metabolism
Protein:
- Nephtys caeca, Myxicola infundibulum, Polycelis cornuta, Hediste diversicolor [Pradel 1968, Pradel 1964, Virden 1964, Suzuki 1999]
- polychaete; Perinereis sp. [Shirokane 1991]
- GK-beta (Q6AW42); Namalycastis sp. [Lim 2010]
- GK-beta (Q6AW42), GK-alpha (Q6AW43) (GK-beta (Q6AW42): beta chain; GK-alpha (Q6AW43): alpha chain); Namalycastis sp. [Mizuta 2005]
Names used:
- GK; Namalycastis sp. [Mizuta 2005]
- glycocyamine kinase; Namalycastis sp. [Mizuta 2005, Lim 2010]

References:
[Shirokane 1991] Shirokane, Y.; Nakajima, M.; Mizusawa, K. Purification and properties of guanidinoacetate kinase from a polychaete, Perineis sp. (1991), Agric. Biol. Chem., 55, 2235-2242.
[Pradel 1968] Pradel, L.A.; Kassab, R.; Conlay, C.; van Thoai, N. Properties and amino acid composition of purified ATP: guanidinoacetate phosphotransferase (1968), Biochim. Biophys. Acta, 154, 305-314.
[Pradel 1964] Pradel, L.A.; Kassab, R.; van Thoai, N. On ATP:guanidinoacetate N-phosphotransferase (1964), Biochim. Biophys. Acta, 81, 86-95.
[Virden 1964] Virden, R.; Watts, D.C. Distribution of guanidine-adenosine triphosphate phosphotransferases and adenosintriphosphatase (ATPase) in animals from several phyla (1964), Comp. Biochem. Physiol., 13, 161-77.
[Furukohri 1987] Furukohri, T.; Suzuki, T. Preparation of glycocyamine kinase from polychaete, Perinereis brevicirris (1987), Rep. USA Mar. Biol. Inst. Kochi Univ., 9, 215ff.
[Suzuki 1999] Suzuki, T.; Nishimura, Y.; Umekawa, M.; Yamamoto, Y.; Kawamichi, H.; Furukohri, T. Evolution of phosphagen kinase VII. Isolation of glycocyamine kinase from the polychaete Neanthes diversicolor and the cDNA-derived amino acid sequences of alpha and beta chains (1999), J. Protein Chem., 18, 13-19.
[Mizuta 2005] Mizuta, C.; Tanaka, K.; Suzuki, T. Isolation, characterization, and cDNA-derived amino acid sequence of glycocyamine kinase from the tropical marine worm Namalycastis sp (2005), Comp. Biochem. Physiol. B, 140, 387-393.
[Lim 2010] Lim, K.; Pullalarevu, S.; Surabian, K.T.; Howard, A.; Suzuki, T.; Moult, J.; Herzberg, O. Structural basis for the mechanism and substrate specificity of glycocyamine kinase, a phosphagen kinase family member (2010), Biochemistry, 49, 2031-2041.